A microbial biotransformation rule
Aerobic Likelihood: Neutral
EAWAG-BBD Reaction(s):
- Fumarylpyruvate (O\C(\C=C\C([O-])=O)=C\C(=O)C([O-])=O) + H2O => Pyruvate (CC(=O)C([O-])=O) + Fumarate ([O-]C(=O)\C=C\C([O-])=O) + H+; catalysed by fumarylpyruvate hydrolase (EC 3.7.1.-); reference: Stolz A, Knackmuss HJ. J Gen Microbiol (1993) 139(5): 1019-25.
Comments:
This rule is part of the lower hydroquinone pathway super rule.
Similarities:
bt0392: 3-Formylpyruvate derivative --> Pyruvate + Carboxylate

Rule bt0200: 2,4-Dioxocarboxylate -> Pyruvate + Carboxylate.